Reactions recorded in ECMDB (Escherichia coli K-12 MG1655)

Deoxythymidine diphosphate-L-rhamnose + Kdo-phospho-heptosyl-phospho-heptosyl-heptosyl-kdo2-lipidA => dTDP + Hydrogen ion + inner core oligosaccharide lipid A (E coli) (PMID 21988831)
Adenosine triphosphate + heptosyl-heptosyl-kdo2-lipidA => ADP + Hydrogen ion + Phospho-heptosyl-heptosyl-kdo2-lipidA (PMID 21988831)
inner core oligosaccharide lipid A (E coli) + UDP-Glucose => glucosyl-inner core oligosaccharide lipid A + Hydrogen ion + Uridine 5'-diphosphate (PMID 21988831)
ADP-L-Glycero-D-manno-heptose + Phospho-heptosyl-heptosyl-kdo2-lipidA => ADP + Hydrogen ion + Heptosyl-phospho-heptosyl-heptosyl-kdo2-lipidA (PMID 21988831)
CMP-3-Deoxy-D-manno-octulosonate + 2,3,2'3'-Tetrakis(beta-hydroxymyristoyl)-D-glucosaminyl-1,6-beta-D-glucosamine 1,4'-bisphosphate => Cytidine monophosphate + Hydrogen ion + KDO-lipid IV(A) (PMID 21988831)
CMP-3-Deoxy-D-manno-octulosonate + KDO-lipid IV(A) => Cytidine monophosphate + Hydrogen ion + KDO(2)-lipid IV(A) (PMID 21988831)
Adenosine triphosphate + Hydrogen ion + Pantetheine 4'-phosphate <=> Dephospho-CoA + Pyrophosphate (R03035; PMID 21988831)
D-4'-Phosphopantothenate + Cytidine triphosphate + L-Cysteine => 4-Phosphopantothenoylcysteine + Cytidine monophosphate + Hydrogen ion + Pyrophosphate (R04231; PMID 21988831)
4-Phosphopantothenoylcysteine + Hydrogen ion <=> Carbon dioxide + Pantetheine 4'-phosphate + pantotheine 4'-phosphate (R03269; PMID 21988831)
Orotidylic acid + Pyrophosphate <=> Orotic acid + Phosphoribosyl pyrophosphate (R01870; PMID 22102590, 21988831)
Adenosine triphosphate + 2'-Deoxyguanosine 5'-monophosphate <=> ADP + dGDP (R02090; PMID 21988831)
Adenosine triphosphate + Guanosine monophosphate <=> ADP + Guanosine diphosphate (R00332; PMID 22102590, 21988831)
Water + Guanosine 3',5'-bis(diphosphate) <=> Guanosine diphosphate + Pyrophosphate (R00336; PMID 22102590, 21988831)
Guanosine 3'-diphosphate 5'-triphosphate + Water => Guanosine triphosphate + Pyrophosphate (PMID 21988831)
Adenine + Hydrogen ion + Water => Hypoxanthine + Ammonium (PMID 21988831)
2-Dehydro-3-deoxy-D-galactonate + Adenosine triphosphate <=> 2-Dehydro-3-deoxy-D-galactonate-6-phosphate + ADP + Hydrogen ion (R03387; PMID 21988831)
Water + L-Tryptophan <=> Indole + Ammonium + Pyruvic acid (PMID 21988831)
Fructose 6-phosphate + L-Glutamine <=> Glucosamine 6-phosphate + L-Glutamate (R00768; PMID 21988831)
Acetyl-CoA + N-Acetyl-glucosamine 1-phosphate => N-Acetyl-glucosamine 1-phosphate + Coenzyme A + Hydrogen ion (PMID 21988831)
N-Acetyl-glucosamine 1-phosphate + Hydrogen ion + Uridine triphosphate => Pyrophosphate + Uridine diphosphate-N-acetylglucosamine (PMID 21988831)
L-Aspartic acid + Adenosine triphosphate + Ammonium => Adenosine monophosphate + L-Asparagine + Hydrogen ion + Pyrophosphate (PMID 21988831)
Adenosine triphosphate + Ribose <=> ADP + Hydrogen ion + D-Ribose-5-phosphate (R01051; PMID 22102590, 21988831)
alpha-Ketoglutarate + L-Isoleucine <=> 3-Methyl-2-oxovaleric acid + L-Glutamate (R02199; PMID 21988831)
alpha-Ketoglutarate + L-Valine <=> alpha-Ketoisovaleric acid + L-Glutamate (R01214; PMID 21988831)
(R)-2,3-Dihydroxy-isovalerate => alpha-Ketoisovaleric acid + Water (R04441; PMID 21988831)
(R) 2,3-Dihydroxy-3-methylvalerate => 3-Methyl-2-oxovaleric acid + Water (R05070; PMID 21988831)
2-Aceto-2-hydroxy-butyrate + Hydrogen ion + NADPH <=> (R) 2,3-Dihydroxy-3-methylvalerate + NADP (PMID 22102590, 21988831)
(R)-2,3-Dihydroxy-isovalerate + NADP <=> (S)-2-Acetolactate + Hydrogen ion + NADPH (PMID 22102590, 21988831)
Guanosine 3'-diphosphate 5'-triphosphate + Water <=> Hydrogen ion + Phosphate + Guanosine 3',5'-bis(diphosphate) (R03409; PMID 21988831)
Uridine diphosphate-N-acetylglucosamine + Undecaprenyl phosphate => Uridine 5'-monophosphate + Undecaprenyl-N-acetyl-alpha-D-glucosaminyl-pyrophosphate (PMID 21988831)
Uridine diphosphate-N-acetylglucosamine <=> UDP-N-Acetyl-D-mannosamine (R00420; PMID 22102590, 21988831)
Water + 2 NAD + UDP-N-Acetyl-D-mannosamine <=> 3 Hydrogen ion + 2 NADH + UDP-N-Acetyl-D-mannosaminouronate (R03317; PMID 22102590, 21988831)
Acetyl-CoA + dTDP-D-Fucosamine => Coenzyme A + dTDP-4-Acetamido-4,6-dideoxy-D-galactose + Hydrogen ion (PMID 21988831)
4,6-Dideoxy-4-oxo-dTDP-D-glucose + L-Glutamate => alpha-Ketoglutarate + dTDP-D-Fucosamine (PMID 21988831)
UDP-N-Acetyl-D-mannosaminouronate + Undecaprenyl-N-acetyl-alpha-D-glucosaminyl-pyrophosphate => Hydrogen ion + Uridine 5'-diphosphate + Undecaprenyl-diphospho-N-acetylglucosamine-N-acetylmannosaminuronate (PMID 21988831)
Hydroxymethylbilane <=> Water + Uroporphyrinogen III (R03165; PMID 22102590, 21988831)
Water + 4 Porphobilinogen => Hydroxymethylbilane + 4 Ammonium (PMID 21988831)
Adenosine triphosphate <=> Cyclic AMP + Pyrophosphate (R00089; PMID 22102590, 21988831)
Water + PA(16:0/16:0) => 1-Dodecanoyl-sn-glycerol 3-phosphate + Dodecanoate (N-C12:0) + Hydrogen ion (PMID 21988831)
Water + PA(16:0/16:0) => 1-Hexadec-9-enoyl-sn-glycerol 3-phosphate + Hydrogen ion + Hexadecenoate (n-C16:1) (PMID 21988831)
Water + PA(16:0/16:0) => 1-hexadecanoyl-sn-glycerol 3-phosphate + Hydrogen ion + Palmitic acid (PMID 21988831)
Water + PA(16:0/16:0) => 1-Octadec-11-enoyl-sn-glycerol 3-phosphate + Hydrogen ion + Octadecenoate (N-C18:1) (PMID 21988831)
Water + PA(16:0/16:0) => 1-Octadecanoyl-sn-glycerol 3-phosphate + Hydrogen ion + Octadecanoate (N-C18:0) (PMID 21988831)
Water + PA(16:0/16:0) => 1-Tetradec-7-enoyl-sn-glycerol 3-phosphate + Hydrogen ion + Tetradecenoate (N-C14:1) (PMID 21988831)
Water + PA(16:0/16:0) => 1-Tetradecanoyl-sn-glycerol 3-phosphate + Hydrogen ion + tetradecanoate (n-C14:0) (PMID 21988831)
Water + PA(16:0/16:0) => 2-dodecanoyl-sn-glycerol 3-phosphate + Dodecanoate (N-C12:0) (PMID 21988831)
Water + PA(16:0/16:0) => 2-hexadec-9-enoyl-sn-glycerol 3-phosphate + Hexadecenoate (n-C16:1) (PMID 21988831)
Water + PA(16:0/16:0) => 2-hexadecanoyl-sn-glycerol 3-phosphate + Palmitic acid (PMID 21988831)
Water + PA(16:0/16:0) => 2-octadec-11-enoyl-sn-glycerol 3-phosphate + Octadecenoate (N-C18:1) (PMID 21988831)
Water + PA(16:0/16:0) => 2-octadecanoyl-sn-glycerol 3-phosphate + Octadecanoate (N-C18:0) (PMID 21988831)
Water + PA(16:0/16:0) => 2-tetradec-7-enoyl-sn-glycerol 3-phosphate + Tetradecenoate (N-C14:1) (PMID 21988831)
Water + PA(16:0/16:0) => 2-tetradecanoyl-sn-glycerol 3-phosphate + tetradecanoate (n-C14:0) (PMID 21988831)
Water + PE(14:0/14:0) => 1-Acyl-sn-glycero-3-phosphoethanolamine (N-C12:0) + Dodecanoate (N-C12:0) + Hydrogen ion (PMID 21988831)
Water + PE(14:0/14:0) => 1-Acyl-sn-glycero-3-phosphoethanolamine (N-C14:0) + Hydrogen ion + tetradecanoate (n-C14:0) (PMID 21988831)
Water + PE(14:0/14:0) => 1-Acyl-sn-glycero-3-phosphoethanolamine (N-C14:1) + Hydrogen ion + Tetradecenoate (N-C14:1) (PMID 21988831)
Water + PE(14:0/14:0) => 1-Acyl-sn-glycero-3-phosphoethanolamine (N-C16:0) + Hydrogen ion + Palmitic acid (PMID 21988831)
Water + PE(14:0/14:0) => 1-Acyl-sn-glycero-3-phosphoethanolamine (N-C16:1) + Hydrogen ion + Hexadecenoate (n-C16:1) (PMID 21988831)
Water + PE(14:0/14:0) => 1-Acyl-sn-glycero-3-phosphoethanolamine (N-C18:0) + Hydrogen ion + Octadecanoate (N-C18:0) (PMID 21988831)
Water + PE(14:0/14:0) => 1-Acyl-sn-glycero-3-phosphoethanolamine (N-C18:1) + Hydrogen ion + Octadecenoate (N-C18:1) (PMID 21988831)
Water + PE(14:0/14:0) => 2-Acyl-sn-glycero-3-phosphoethanolamine (N-C12:0) + Dodecanoate (N-C12:0) + Hydrogen ion (PMID 21988831)